bisphenol A
Cyprinus carpio, Comparative Toxicogenomics Database, MeSH C006780

Bisphenol A results in increased expression of mRNA:
- ATG7, BAX, BCL2, CASP3A, CASP8, CASP9, CYP1A, FASN, HMOX1, LIPEA, MYD88, NFE2L2, TLR2, TLR4, TLR5, TNF (PMID 33493725)
- ACSL1B, AKT2, CD22, CXCL8A, IRAK1, IRF7, LACC1, MAPK1, NEURL1AA, PGLYRP5, PTGS2A, SPATA6L, TRAF6 (PMID 32147374)
- CAM, CPA5, FN1B, GSTA.1, MCFD2, RPL41, RPL6, SPP2, VANGL2, VTG1, VTG2, VTG3 (PMID 17912697)
- CXCL8, IFNG1, IL11, IL12A, IL6 (PMID 29261303)
- ESR1, HAMP, IL10, IL1B, M17 (PMID 25565130)
- C3, RELA (PMID 29705641)
- IRF3, NFE2 (PMID 31958508)
- FAS (PMID 39244053)

Bisphenol A results in decreased expression of mRNA:
- APOB, CEL, COX1, CYTB, ELOVL2, METTL1, MTTP, ODAD4, RPS15, ZP2 (PMID 17912697)
- CXCL11.6, FN1A, HRASB, ITPRID1, PIK3CA, PLA2G4AA, RAF1B, STAT5A (PMID 32147374)
- APOA1, APOA2, TFA (PMID 16835292)

Bisphenol A results in decreased activity of protein:
- ACHE (PMID 39244053)
- CAT (PMID 29705641)
- GPT (PMID 33493725)

Bisphenol A results in increased activity of protein:
- CASP3 (PMID 29261303)
- ESR1 (PMID 24689804)
- NOS2 (PMID 25565130)

Bisphenol A results in increased expression of protein:
- IL1B (PMID 25565130)
- NOS2 (PMID 29261303)

Interactions in context:
- pomegranate fruit rind inhibits the reaction [bisphenol A results in decreased activity of ACHE protein] (PMID 39244053)
- pomegranate fruit rind inhibits the reaction [bisphenol A results in increased expression of CASP3A mRNA] (PMID 39244053)
- pomegranate fruit rind inhibits the reaction [bisphenol A results in decreased activity of CAT protein] (PMID 39244053)
- Fulvestrant inhibits the reaction [bisphenol A results in increased expression of CXCL8 mRNA] (PMID 29261303)
- Fulvestrant inhibits the reaction [bisphenol A results in increased expression of ESR1 mRNA] (PMID 25565130, 29261303)
- pomegranate fruit rind inhibits the reaction [bisphenol A results in increased expression of FAS mRNA] (PMID 39244053)
- Fulvestrant inhibits the reaction [bisphenol A results in increased expression of IFNG1 mRNA] (PMID 29261303)
- Fulvestrant inhibits the reaction [bisphenol A results in increased expression of IL10 mRNA] (PMID 29261303)
- Fulvestrant inhibits the reaction [bisphenol A results in increased expression of IL11 mRNA] (PMID 29261303)
- Fulvestrant inhibits the reaction [bisphenol A results in increased expression of IL1B mRNA] (PMID 25565130, 29261303)
- Fulvestrant inhibits the reaction [bisphenol A results in increased expression of IL1B protein] (PMID 25565130)
- Fulvestrant inhibits the reaction [bisphenol A results in increased expression of IL6 mRNA] (PMID 29261303)

Effects on cell and tissue processes:
- bisphenol A results in increased alkaline phosphatase activity, in Serum (PMID 33493725)
- bisphenol A results in increased apoptotic process, in Macrophages (PMID 25565130)
- bisphenol A affects calcium ion homeostasis, in Liver (PMID 33493725)
- [bisphenol A affects calcium ion homeostasis] which results in increased abundance of Calcium, in Liver (PMID 33493725)
- bisphenol A affects cell redox homeostasis, in Head Kidney, Macrophages, Cells, Cultured (PMID 29261303)
- [bisphenol A affects cell redox homeostasis] which results in increased abundance of Antioxidants, in Head Kidney, Macrophages, Cells, Cultured (PMID 29261303)
- bisphenol A results in decreased cell redox homeostasis, in Liver (PMID 29705641)
- [bisphenol A results in decreased cell redox homeostasis] which results in decreased abundance of Antioxidants, in Liver (PMID 29705641)
- bisphenol A affects cholesterol metabolic process, in Serum (PMID 33493725)
- [bisphenol A affects cholesterol metabolic process] which results in increased abundance of Cholesterol, in Serum (PMID 33493725)
- [bisphenol A affects cholesterol metabolic process] which results in increased abundance of Cholesterol, HDL, in Serum (PMID 33493725)
- [bisphenol A affects cholesterol metabolic process] which results in increased abundance of Cholesterol, LDL, in Serum (PMID 33493725)
- bisphenol A results in increased defense response to bacterium, in Macrophages (PMID 25565130)
- bisphenol A results in increased detection of oxidative stress, in Brain (PMID 39244053)
- [bisphenol A results in increased detection of oxidative stress] which results in increased abundance of 8-Hydroxy-2'-Deoxyguanosine, in Brain (PMID 39244053)
- [bisphenol A results in increased detection of oxidative stress] which results in increased abundance of Malondialdehyde, in Brain (PMID 39244053)
- bisphenol A results in increased DNA catabolic process, endonucleolytic, in Brain (PMID 39244053)
- pomegranate fruit rind inhibits the reaction [bisphenol A results in increased DNA catabolic process, endonucleolytic], in Brain (PMID 39244053)
- bisphenol A affects glutathione metabolic process, in Liver (PMID 33493725)
- bisphenol A affects glutathione metabolic process, in Brain (PMID 39244053)
- [bisphenol A affects glutathione metabolic process] which results in decreased abundance of Glutathione, in Gills (PMID 31958508)
- [bisphenol A affects glutathione metabolic process] which results in decreased abundance of Glutathione, in Brain (PMID 39244053)
- [bisphenol A affects glutathione metabolic process] which results in increased abundance of Glutathione, in Liver (PMID 33493725)
- pomegranate fruit rind inhibits the reaction [[bisphenol A affects glutathione metabolic process] which results in decreased abundance of Glutathione], in Brain (PMID 39244053)
- bisphenol A affects glutathione transferase activity, in Gills (PMID 31958508)
- bisphenol A results in increased L-aspartate:2-oxoglutarate aminotransferase activity, in Serum (PMID 33493725)
- bisphenol A affects lipid catabolic process, in Liver (PMID 33493725)
- [bisphenol A affects lipid catabolic process] which results in increased abundance of Malondialdehyde, in Liver (PMID 33493725)
- bisphenol A results in increased lipid oxidation, in Liver (PMID 29705641)
- bisphenol A results in increased lipid oxidation, in Head Kidney, Macrophages, Cells, Cultured (PMID 29261303)
- [bisphenol A results in increased lipid oxidation] which results in increased abundance of Malondialdehyde, in Liver (PMID 29705641)
- [bisphenol A results in increased lipid oxidation] which results in increased abundance of Malondialdehyde, in Head Kidney, Macrophages, Cells, Cultured (PMID 29261303)
- bisphenol A results in decreased lysozyme activity, in Serum (PMID 39244053)
- pomegranate fruit rind inhibits the reaction [bisphenol A results in decreased lysozyme activity], in Serum (PMID 39244053)
- bisphenol A results in increased negative regulation of lysozyme activity, in Head Kidney, Macrophages, Cells, Cultured (PMID 29261303)
- bisphenol A results in increased negative regulation of phagocytosis, in Head Kidney, Macrophages, Cells, Cultured (PMID 29261303)
- bisphenol A results in increased negative regulation of superoxide dismutase activity, in Liver (PMID 29705641)
- bisphenol A affects nitric oxide metabolic process, in Brain (PMID 39244053)
- [bisphenol A affects nitric oxide metabolic process] which results in decreased abundance of Nitric Oxide, in Brain (PMID 39244053)
- bisphenol A results in increased positive regulation of apoptotic DNA fragmentation, in Head Kidney, Macrophages, Cells, Cultured (PMID 29261303)
- bisphenol A results in increased positive regulation of nitric oxide biosynthetic process, in Head Kidney, Macrophages, Cells, Cultured (PMID 29261303)
- bisphenol A results in increased positive regulation of nitric-oxide synthase activity, in Head Kidney, Macrophages, Cells, Cultured (PMID 29261303)
- bisphenol A results in increased positive regulation of reactive oxygen species biosynthetic process, in Liver (PMID 29705641)
- bisphenol A results in increased positive regulation of reactive oxygen species biosynthetic process, in Head Kidney, Macrophages, Cells, Cultured (PMID 29261303)
- [bisphenol A results in increased positive regulation of reactive oxygen species biosynthetic process] which results in increased abundance of Hydroxyl Radical, in Head Kidney, Macrophages, Cells, Cultured (PMID 29261303)
- bisphenol A results in increased reactive oxygen species biosynthetic process, in Macrophages (PMID 25565130)
- Fulvestrant inhibits the reaction [bisphenol A results in increased reactive oxygen species biosynthetic process], in Macrophages (PMID 25565130)
- prolinedithiocarbamate inhibits the reaction [bisphenol A results in increased reactive oxygen species biosynthetic process], in Macrophages (PMID 25565130)
- bisphenol A affects reactive oxygen species metabolic process, in Brain (PMID 39244053)
- [bisphenol A affects reactive oxygen species metabolic process] which results in increased abundance of Reactive Oxygen Species, in Brain (PMID 39244053)
- pomegranate fruit rind inhibits the reaction [[bisphenol A affects reactive oxygen species metabolic process] which results in increased abundance of Reactive Oxygen Species], in Brain (PMID 39244053)
- bisphenol A affects regulation of alkaline phosphatase activity, in Gills (PMID 31958508)
- bisphenol A affects regulation of superoxide dismutase activity, in Gills (PMID 31958508)
- bisphenol A results in decreased superoxide dismutase activity, in Liver (PMID 33493725)
- bisphenol A results in decreased superoxide dismutase activity, in Brain (PMID 39244053)
- pomegranate fruit rind inhibits the reaction [bisphenol A results in decreased superoxide dismutase activity], in Brain (PMID 39244053)
